LSEI_0081 - Lactobacillaceae
Lactobacillaceae, RegPrecise 3

Biological process: Transport
Regulator family: TetR
Regulator type: Transcription factor
Regulation mode: repressor
Genomes: Oenococcus oeni PSU-1 (2 genes); Lactobacillus casei ATCC 334 (2 genes); Lactobacillus rhamnosus GG (2 genes)
Most common sites: GACACATGTGTGAC, GTCACACATGTGTC, GTAACAAATGTTTC, GTAACAAATGTATA, GAAACATTTGTTAC

Regulated gene orthologs, most conserved first:
- LSEI_0081 (Predicted transcriptional regulator, TetR family): 3 of 3 genomes (OEOE_0758, LSEI_0081, LGG_00105)
- LSEI_0080 (Predicted permease, MSF family): 3 of 3 genomes (OEOE_0759, LSEI_0080, LGG_00104)
